Urdamycin biosynthetic gene cluster (DoBISCUIT) (part 2 of 2)

Organism: Streptomyces fradiae; strain Tü2717

- urdM (Urd_00170, AF164960 18429-20438, +): putative 2,3-dehydratase/C-6 ketoreductase. C-6 S-stereochemistry; 3.4 other modification
  note: UrdM
  PMID 10658661: Two new tailoring enzymes, a glycosyltransferase and an oxygenase, involved in biosynthesis of the angucycline antibiotic urdamycin A in Streptomyces fradiae Tu2717. (Microbiology. , 2000) PMID 12512084: Urdamycin L: a novel metabolic shunt product that provides evidence for the role of the urdM gene in the urdamycin A biosynthetic pathway of Streptomyces fradiae TU 2717. (Chembiochem. , 2003) PMID 22633416: Tailoring enzymes involved in the biosynthesis of angucyclines contain latent context-dependent catalytic activities. (Chem Biol. , 2012) PMID 25200607: Structure-based engineering of angucyclinone 6-ketoreductases. (Chem Biol. , 2014) Curator's comment: [PMID: 10658661](2000) UrdMは、N末でoxygenasesに、C末でreductasesにとても似ている。 異なる触媒活性をを持つかもしれない2つの部分からなる70.5kDaのひとつのタンパクを発現する(発現確認あり)。 urdM deletion mutantは優勢にrabelomycinを蓄積したことから、UrdMはurdamycin Aのposition 12bでの酸素添加に関与することが示される。 --- [PMID: 12512084](2003) urdM(-) mutantでの2つめの産物であるurdamycin Lの分離、構造解明。 主に蓄積するrabelomycinとの違いは、ring Aでの7員環lanctone環形成。これら産物の構造、18O-label実験、配列解析などから、UrdMが12b-hydroxylationを触媒すると結論付けている。 N末のoxygenase domainによりBaeyer-Villiger oxygenationでOを取り込み7員環のlactone環が形成され、引き続きC末のreductase domainにより6員環炭素環への再編成、12b-hydroxy基生成が行われる。 urdMの不活化はC末reductase domainのほとんどをin-frame deletionしているが、N末のoxygenase domainは影響受けていない。よって7員環lactone環を持つurdamycin Lが検出されている。量が少ないのは、C末削除による折りたたみ不全のせいか。 --- [PMID: 22633416](2012) 精製されたUrdEは、2つの分離したNADPH/O2-dependent stepsで2,3-dehydro-UWM6を変換する。 UrdEは、UrdMのSDR domain UrdMredとの共役反応で2,
- urdJ2 (Urd_00180, AF164960 20435-21688, +): putative major facilitator superfamily transporter. 4.3 transport
  note: UrdJ2
  PMID 10658661: Two new tailoring enzymes, a glycosyltransferase and an oxygenase, involved in biosynthesis of the angucycline antibiotic urdamycin A in Streptomyces fradiae Tu2717. (Microbiology. , 2000) Curator's comment: urdamycin生合成clusterの追加クローニング。 urdJ2については配列解析のみ。 UrdJ, UrdJ2はtransportersに似ている。 S.roseofulvus_putative export protein(AF058302)にid37% Related Reference ACC P42670 PmId PMID 7916693: The pur8 gene from the pur cluster of Streptomyces alboniger encodes a highly hydrophobic polypeptide which confers resistance to puromycin. (Eur J Biochem. , 1993) Curator's comment: Blast 219th, id41%, 8e-16, gapあり Streptomyces alboniger_pur8 Puromycin resistance protein pur8 puromycin合成clusterからpuromycin-resistance gene_pur8を分離し、Streptomyces lividansで発現させ、抗生物質抵抗性を検討。puromycinに高く特異的。 active puromycin effluxに加え、生合成経路の最終中間物であるN-acetylpuromycin分泌への関連があるかもしれない。 TMSs予測は14。上流ORFは逆向きで、抵抗性に関与しない。 Family/Domain FD IPR011701 Curator's comment: [IPR011701] Major facilitator superfamily (family)
- urdZ1 (Urd_00190, AF164960 21670-22293, +): putative NDP-hexose epimerase. L-rhodinose; 2.3 modification addition of sugar moiety; EC 5.1.3.-
  note: UrdZ1
  PMID 10658661: Two new tailoring enzymes, a glycosyltransferase and an oxygenase, involved in biosynthesis of the angucycline antibiotic urdamycin A in Streptomyces fradiae Tu2717. (Microbiology. , 2000) PMID 11094336: The NDP-sugar co-substrate concentration and the enzyme expression level influence the substrate specificity of glycosyltransferases: cloning and characterization of deoxysugar biosynthetic genes of the urdamycin biosynthetic gene cluster. (Chem Biol. , 2000) Curator's comment: [PMID: 10658661](2000) urdZ1は、8.05kbp fragmentから同定された7genesのうちのひとつ。 urdG, urdH and urdZ1はdeoxysugar生合成genesに似ている。 --- [PMID: 11094336](2000) urdZ3, urdQ and urdZ1をそれぞれ不活化するとL-rhodinoseを産生できない株となり、主にurdamycinone Bを蓄積。 各genesで相補され、urdamycin A産生回復。 よってこれらのgenesはNDP-L-rhodinose生合成に関与する。 urdamycin deoxysugar(NDP-D-olivose, NDP-L-rhodinose)生合成経路のFigあり。 UrdZ1 = NDP-D-cinerulose → NDP-L-cinerulose この機能的割り当てを確認するにはさらなる研究が必要。 Related Reference ACC Q331R1 PmId PMID 15049360: Cloning, expression, and biological function of a dTDP-deoxyglucose epimerase (gerF) gene from Streptomyces sp. GERI-155. (Biotechnol Lett. , 2004) PMID 17053005: Biosynthesis of dTDP-6-deoxy-beta-D-allose, biochemical characterization of dTDP-4-keto-6-deoxyglucose reductase (GerKI) from Streptomyces sp. KCTC 0041BP. (Glycobiology. , 2007) Curator's comment: Blast 70th, id39%, 6e-27 Streptomyces sp. KCTC 0041BP_gerF NDP-hexose-3-epimerase --- [PMID: 15049360](2004) Streptomyces sp. GERI-155 = Streptomyces sp. KCTC 0041BP dTDP-d
- urdGT2 (Urd_00200, AF164960 22297-23433, +): C-glycosyltransferase. C-9 trisaccharide 1st D-olivose; 2.3 modification addition of sugar moiety
  note: UrdGT2; uses GTG start codon
  PMID 10658661: Two new tailoring enzymes, a glycosyltransferase and an oxygenase, involved in biosynthesis of the angucycline antibiotic urdamycin A in Streptomyces fradiae Tu2717. (Microbiology. , 2000) PMID 12696864: The C-Glycosyltransferase UrdGT2 is unselective toward d- and l-configured nucleotide-bound rhodinoses. (J Am Chem Soc. , 2003) PMID 17640665: Structure and action of the C-C bond-forming glycosyltransferase UrdGT2 involved in the biosynthesis of the antibiotic urdamycin. (J Mol Biol. , 2007) Curator's comment: [PMID: 10658661](2000) urdGT2が削除されたmutantは、urdamycin Aの代わりに、C-C結合されたdeoxysugar部分を欠いたtetracyclic angucyclinonesであるurdamycin I, urdamycin J and urdamycin Kを産生した。 したがって、UrdGT2はNDP-D-olivoseのC-glycosyltransferを触媒する。 --- [PMID: 12696864](2003) abstract UrdGT2は、D-rhodinoseもL-rhodinoseもC-グリコシド結合を介してurdamycin polyketide骨格に付着させることができる。これらのC-glycosidesは引き続くglycosylation stepのためのacceptorとなることができ、uradamycin R and Sが産生された。 --- [PMID: 17640665](2007) abstract Streptomyces fradiaeのglycosyltransferase UrdGT2を、E.coliで発現、精製、結晶化、構造解析。
- urdG (Urd_00210, AF164960 23458-24525, +): putative glucose-1-phosphate thymidylyltransferase putative dTDP-glucose synthase. D-olivose L-rhodinose; 2.3 modification addition of sugar moiety; EC 2.7.7.24
  note: UrdG
  PMID 10658661: Two new tailoring enzymes, a glycosyltransferase and an oxygenase, involved in biosynthesis of the angucycline antibiotic urdamycin A in Streptomyces fradiae Tu2717. (Microbiology. , 2000) Curator's comment: urdGは、8.05kbp fragmentから同定された7genesのうちのひとつ。 urdG, urdH and urdZ1はdeoxysugar生合成genesに似ている。 --- 参照)[PMID: 11094336] urdamycin deoxysugar(NDP-D-plivose, NDP-L-rhodinose)生合成経路のFigあり。 UrdG = D-glucose-1-phosphate → NDP-D-glucose Related Reference ACC Q2HR55 NITE Sch475_00270 PmId PMID 18051285: Cloning and expression of glucose-1-phosphate thymidylyltransferase gene (schS6) from Streptomyces sp. SCC-2136. (J Microbiol Biotechnol. , 2007) Curator's comment: Blast 2nd, id75%, 1e-149 Streptomyces sp. SCC 2136_schS6 Putative dNDP-glucose synthetase schS6をE.coliで発現、精製、酵素活性測定。 glucose-1-phosphate thymidylyltransferase活性を示す。 dTTP + alpha-D-glucose-1-phosphate → dTDP-D-glucose + pyrophosphate
- urdH (Urd_00220, AF164960 24522-25508, +): putative dTDP-glucose 4,6-dehydratase. D-olivose L-rhodinose; 2.3 modification addition of sugar moiety; EC 4.2.1.46
  note: UrdH
  PMID 10658661: Two new tailoring enzymes, a glycosyltransferase and an oxygenase, involved in biosynthesis of the angucycline antibiotic urdamycin A in Streptomyces fradiae Tu2717. (Microbiology. , 2000) Curator's comment: urdHは、8.05kbp fragmentから同定された7genesのうちのひとつ。 urdG, urdH and urdZ1はdeoxysugar生合成genesに似ている。 --- 参照)[PMID: 11094336] urdamycin deoxysugar(NDP-D-plivose, NDP-L-rhodinose)生合成経路のFigあり。 UrdH = NDP-D-glucose → NDP-4-keto-6-deoxy-D-Glucose Related Reference ACC Q56173 NITE Grana_00110 PmId PMID 7476861: Identification of Streptomyces violaceoruber Tu22 genes involved in the biosynthesis of granaticin. (Mol Gen Genet. , 1995) PMID 9831526: The granaticin biosynthetic gene cluster of Streptomyces violaceoruber Tu22: sequence analysis and expression in a heterologous host. (Chem Biol. , 1998) Curator's comment: Blast 15th, id66%, 1e-120 Streptomyces violaceoruber_graE(gra-orf17) dTDP-glucose 4,6-dehydratase (EC 4.2.1.46) -- [PMID: 7476861](1995) abstract ORF2はstrEに似ている。 E.coliでORF2を発現させると、dTDP-glucose→dTDP-4-keto-6-deoxy-D-glucoseへの変換を触媒することができた(controlの5倍)。 よって、ORF2はdTDP-glucose dehydrataseをコードする。 -- [PMID: 9831526](1998) gra cluster genesのまとめ。renameあり。 ORF2→ORF17 ORF3→ORF16
- urdZ3 (Urd_00230, AF269227 25534-26574, +): putative NDP-hexose C-4 ketoreductase. L-rhodinose; 2.3 modification addition of sugar moiety
  PMID 11094336: The NDP-sugar co-substrate concentration and the enzyme expression level influence the substrate specificity of glycosyltransferases: cloning and characterization of deoxysugar biosynthetic genes of the urdamycin biosynthetic gene cluster. (Chem Biol. , 2000) Curator's comment: urdamycin生合成gene cluster 5.4kbp領域のシークエンスによるurdZ3, urdQ, urdR, urdS, urdTの同定。 urdZ3, urdQ and urdZ1をそれぞれ不活化するとL-rhodinoseを産生できない株となり、主にurdamycinone Bを蓄積。 各genesで相補され、urdamycin A産生回復。 よってこれらのgenesはNDP-L-rhodinose生合成に関与する。 urdamycin deoxysugar(NDP-D-olivose, NDP-L-rhodinose)生合成経路のFigあり。 UrdZ3 = NDP-L-cinerulose → NDP-L-rhodinose この機能的割り当てを確認するにはさらなる研究が必要。 urdR不活化株で蓄積するurdamycin MはD-rhodinoseを含むので、 UrdZ3 =NDP-D-cinerulose → NDP-D-rhodinose の還元もできるみたい。 Related Reference ACC O33708 NITE Adria_00200 PmId PMID 9209071: Cloning and characterization of the Streptomyces peucetius dnmZUV genes encoding three enzymes required for biosynthesis of the daunorubicin precursor thymidine diphospho-L-daunosamine. (J Bacteriol. , 1997) PMID 10631513: A two-plasmid system for the glycosylation of polyketide antibiotics: bioconversion of epsilon-rhodomycinone to rhodomycin D. (Chem Biol. , 1999) PMID 9447597: Production of the antitumor drug epirubicin (4'-epidoxorubicin) and its precursor by a genetically engineered strain of Streptomyces peucetius. (Nat Biotechnol. , 1998) Curator's comment: Blast 12th, id40%, 7e-41 Streptomyces peucetius_dnmV Thymidine diphospho-4-keto-2,3,6-trideoxyhexulose reductase [Adri
- urdQ (Urd_00240, AF269227 26577-27881, +): putative pyridoxamine 5'-monophosphate-dependent NDP-hexose C-3 dehydratase. L-rhodinose; 2.3 modification addition of sugar moiety
  PMID 11094336: The NDP-sugar co-substrate concentration and the enzyme expression level influence the substrate specificity of glycosyltransferases: cloning and characterization of deoxysugar biosynthetic genes of the urdamycin biosynthetic gene cluster. (Chem Biol. , 2000) PMID 17434221: Surprising production of a new urdamycin derivative by S. fradiae Delta urdQ/R. (J Biotechnol. , 2007) Curator's comment: [PMID: 11094336](2000) urdZ3, urdQ and urdZ1をそれぞれ不活化するとL-rhodinoseを産生できない株となり、主にurdamycinone Bを蓄積。 各genesで相補され、urdamycin A産生回復。 よってこれらのgenesはNDP-L-rhodinose生合成に関与する。 urdamycin deoxysugar(NDP-D-olivose, NDP-L-rhodinose)生合成経路のFigあり。 UrdQ = NDP-4-keto-2,6-dideoxy-D-glucose → NDP-D-cinerulose この機能的割り当てを確認するにはさらなる研究が必要。 --- [PMID: 17434221](2007) urdQ/R double mutantの相補実験あり。 S. cyanogenus S136に由来するlandomycin生合成gene clusterの dTDP-hexose-3,4-dehydrataseをコードするlanQと、 dTDP-hexose-4-ketoreductaseをコードするlanRでの相補は、 urdamycin A and urdamycin Bの産生をもたらした。 ただ、lanQ, lanR自体が実験的に機能確認されていないので微妙。 Related Reference ACC Q9ALN8 NITE Spino_00050 PmId PMID 17076492: Characterization of SpnQ from the spinosyn biosynthetic pathway of Saccharopolyspora spinosa: mechanistic and evolutionary implications for C-3 deoxygenation in deoxysugar biosynthesis. (J Am Chem Soc. , 2006) PMID 18345667: In vitro characterization of the enzymes involved in TDP-D-forosamine biosynthesis in the spinosyn pathway of Saccharopolyspora spinosa. (J Am Chem Soc. , 2008) Curator's comment: Blast 21st, id69%, 1e-162 Saccharopo
- urdR (Urd_00250, AF269227 27922-28665, +): putative NDP-hexose C-4 ketoreductase. D-olivose; 2.3 modification addition of sugar moiety
  PMID 11094336: The NDP-sugar co-substrate concentration and the enzyme expression level influence the substrate specificity of glycosyltransferases: cloning and characterization of deoxysugar biosynthetic genes of the urdamycin biosynthetic gene cluster. (Chem Biol. , 2000) PMID 17434221: Surprising production of a new urdamycin derivative by S. fradiae Delta urdQ/R. (J Biotechnol. , 2007) Curator's comment: [PMID: 11094336](2000) urdamycinは、aglyconeへのNDP-D-olivose, NDP-L-rhodinose修飾の違いによってA,B,G,M,N,Oと名づけられている。そのNDP-D-olivose, NDP-L-rhodinoseの合成系(D-Glc-1-P=>=>)に関与する遺伝子群の実験(gene cloning, mutant作製)。 urdR不活化mutantは、9-positionでD-rhodinoseがC-glycosidicallyに付着したurdamycin Mを蓄積。 よってurdRは、NDP-D-olivose合成系に関与する。 rhodinoseは生合成できているので、共通中間体からのsingle-step processでD-olivoseに変換される必要がある。 以上から、 NDP-4-keto-2,6-dideoxy-D-glucose → NDP-D-olivose の4-KR反応が割り当てられている。 --- [PMID: 17434221](2007) urdQ/R double mutantの相補実験あり。 S. cyanogenus S136に由来するlandomycin生合成gene clusterの dTDP-hexose-3,4-dehydrataseをコードするlanQと、 dTDP-hexose-4-ketoreductaseをコードするlanRでの相補は、 urdamycin A and urdamycin Bの産生をもたらした。 ただ、lanQ, lanR自体が実験的に機能確認されていないので微妙。
- urdS (Urd_00260, AF269227 28704-30113, +): putative NDP-hexose 2,3-dehydratase. D-olivose L-rhodinose; 2.3 modification addition of sugar moiety
  PMID 11094336: The NDP-sugar co-substrate concentration and the enzyme expression level influence the substrate specificity of glycosyltransferases: cloning and characterization of deoxysugar biosynthetic genes of the urdamycin biosynthetic gene cluster. (Chem Biol. , 2000) Curator's comment: urdSの削除は遺伝子内へフレームシフト変異を導入することで達成され、fusion protein UrdS-UrdTの形成をもたらした。 この株はurdamycin派生体を産生せず、wild株では通常検出されないdiketopiperazinesを蓄積した。 urdamycin deoxysugar(NDP-D-olivose, NDP-L-rhodinose)生合成経路のFigあり。 UrdSは両sugarsに共通するNDP-4-keto-2,6-dideoxy-D-glucose形成のために、 NDP-4-keto-6-deoxy-D-glucoseからの2,3-dehydrationが割り当てられている。 参照されているのはgranaticin and oleandomycinでのdeoxyhexose生合成における2-deoxygenation stepに関する論文。 Related Reference ACC Q9ALN6 NITE Spino_00070 PmId PMID 18345667: In vitro characterization of the enzymes involved in TDP-D-forosamine biosynthesis in the spinosyn pathway of Saccharopolyspora spinosa. (J Am Chem Soc. , 2008) Curator's comment: Blast 36th, id49%, 1e-121 Saccharopolyspora spinosa_spnO Probable NDP-hexose-2,3-dehydratase dTDP-4-keto-6-deoxy-D-glucose 2,3-dehydratase_SpnO dTDP-D-glucose, RfbB(dTDP-D-glucose→dTDP-4-keto-6-deoxy-D-glucose), and either NADH or NADPHと一緒にSpnO and SpnNをインキュベートし、NAD(P)Hの消費量をフォローしてtandem reactionを測定。SpnO or SpnNのどちらかを欠いた場合、消費が見られなかった。 dTDP-3,4-diketo-2,6-dideoxy-D-glucoseは不安定で急速にdTDP and maltolに分解してしまうため、SpnOのみの触媒効率は定量できていない。 -- SpnNはdTDP-3,4-diketo-2,6-dideoxy-D-glucose 3-ketoreductaseであることが他で報告されている。
- urdT (Urd_00270, AF269227 30110-30916, +): putative NDP-hexose C-3 ketoreductase(fragment). D-olivose L-rhodinose; 2.3 modification addition of sugar moiety

PKS Type: TypeII
Starter Unit: acetyl-CoA
Chain Length: 10
Sugar Unit: D-olivose, L-rhodinose
Classification: Angucycline, Benzanthraquinone
Activity: Antibacterial, Antitumor
Composition: A: C43H56O17, B: C37H44O13, Urdamycin

References
Cloning and characterization of a polyketide synthase gene from Streptomyces fradiae Tu2717, which carries the genes for biosynthesis of the angucycline antibiotic urdamycin A and a gene probably involved in its oxygenation. Decker H, Haag S. J Bacteriol. 177 (1995) 6126-36, PMID 7592377
Two new tailoring enzymes, a glycosyltransferase and an oxygenase, involved in biosynthesis of the angucycline antibiotic urdamycin A in Streptomyces fradiae Tu2717. Faust B, Hoffmeister D, Weitnauer G, Westrich L, Haag S, Schneider P, Decker H, Kunzel E, Rohr J, Bechthold A. Microbiology. 146 ( Pt 1) (2000) 147-54, PMID 10658661
Function of glycosyltransferase genes involved in urdamycin A biosynthesis. Trefzer A, Hoffmeister D, Kunzel E, Stockert S, Weitnauer G, Westrich L, Rix U, Fuchser J, Bindseil KU, Rohr J, Bechthold A. Chem Biol. 7 (2000) 133-42, PMID 10662691
The NDP-sugar co-substrate concentration and the enzyme expression level influence the substrate specificity of glycosyltransferases: cloning and characterization of deoxysugar biosynthetic genes of the urdamycin biosynthetic gene cluster. Hoffmeister D, Ichinose K, Domann S, Faust B, Trefzer A, Drager G, Kirschning A, Fischer C, Kunzel E, Bearden D, Rohr J, Bechthold A. Chem Biol. 7 (2000) 821-31, PMID 11094336
Two sequence elements of glycosyltransferases involved in urdamycin biosynthesis are responsible for substrate specificity and enzymatic activity. Hoffmeister D, Ichinose K, Bechthold A. Chem Biol. 8 (2001) 557-67, PMID 11410375
Urdamycin L: a novel metabolic shunt product that provides evidence for the role of the urdM gene in the urdamycin A biosynthetic pathway of Streptomyces fradiae TU 2717. Rix U, Remsing LL, Hoffmeister D, Bechthold A, Rohr J. Chembiochem. 4 (2003) 109-11, PMID 12512084
The C-Glycosyltransferase UrdGT2 is unselective toward d- and l-configured nucleotide-bound rhodinoses. Hoffmeister D, Drager G, Ichinose K, Rohr J, Bechthold A. J Am Chem Soc. 125 (2003) 4678-9, PMID 12696864
Expression of the landomycin biosynthetic gene cluster in a PKS mutant of Streptomyces fradiae is dependent on the coexpression of a putative transcriptional activator gene. von Mulert U, Luzhetskyy A, Hofmann C, Mayer A, Bechthold A. FEMS Microbiol Lett. 230 (2004) 91-7, PMID 14734170
Surprising production of a new urdamycin derivative by S. fradiae Delta urdQ/R. Fedoryshyn M, Nur-e-Alam M, Zhu L, Luzhetskyy A, Rohr J, Bechthold A. J Biotechnol. 130 (2007) 32-8, PMID 17434221
Structure and action of the C-C bond-forming glycosyltransferase UrdGT2 involved in the biosynthesis of the antibiotic urdamycin. Mittler M, Bechthold A, Schulz GE. J Mol Biol. 372 (2007) 67-76, PMID 17640665
Tailoring enzymes involved in the biosynthesis of angucyclines contain latent context-dependent catalytic activities. Patrikainen P, Kallio P, Fan K, Klika KD, Shaaban KA, Mantsala P, Rohr J, Yang K, Niemi J, Metsa-Ketela M. Chem Biol. 19 (2012) 647-55, PMID 22633416
Structure-based engineering of angucyclinone 6-ketoreductases. Patrikainen P, Niiranen L, Thapa K, Paananen P, Tahtinen P, Mantsala P, Niemi J, Metsa-Ketela M. Chem Biol. 21 (2014) 1381-91, PMID 25200607